MNXR186293: reaction in the MetaNetX namespace

Reaction: 2 H(+) (MNXM1) + 2 2,4-dibromophenol (MNXM34511) + 2 Reduced-ferredoxins (MNXM681091) + O2 (MNXM735438) = 2 Oxidized-ferredoxins (MNXM588581) + 2,6-dibromo-4-(2,4-dibromophenoxy)phenol (MNXM818681) + 2 H2O (WATER)
Mass and charge balanced.

The same reaction in each source database:
- ModelSEED rxn45419: O2 + H+ + 2 2,4-Dibromophenol + 2 Reduced-ferredoxins = 2 H2O + 2 Oxidized-ferredoxins + 2,6-dibromo-4-(2,4-dibromophenoxy)phenol
